Glycerophospholipid metabolism in Wolbachia pipientis wMel

Class: Membrane lipid metabolism

Member: Glycerol-3-phosphate dehydrogenase [NAD(P)+], gene gpsA (WD_0731), UniProt P61749, EC 1.1.1.94
  dihydroxyacetone phosphate + NADH + H(+) => sn-glycerol 3-phosphate + NAD(+) [RHEA:11092]
  dihydroxyacetone phosphate + NADPH + H(+) => sn-glycerol 3-phosphate + NADP(+) [RHEA:11096]
  Location: Cytoplasm
  Evidence for the pathway: by sequence model
